Polymyxin B and trimethoprim
KEGG drug D11086
Also called: Polytrim (TN)

Properties:
Component: (Polymyxin B sulfate | Polymyxin B), (Trimethoprim | Trimethoprim sulfate | Trimethoprim lactate | Trimethoprim hydrochloride)

Efficacy:
Antibacterial (ophthalmic)

Diseases:
Bacterial conjunctivitis

Products:
POLYMYXIN B SULFATE AND TRIMETHOPRIM (A-S Medication Solutions), POLYMYXIN B SULFATE AND TRIMETHOPRIM (Akorn), POLYMYXIN B SULFATE AND TRIMETHOPRIM (DIRECT RX), POLYMYXIN B SULFATE AND TRIMETHOPRIM (DIRECT RX), POLYMYXIN B SULFATE AND TRIMETHOPRIM (Direct_Rx), POLYMYXIN B SULFATE AND TRIMETHOPRIM (NuCare Pharmaceuticals), POLYMYXIN B SULFATE AND TRIMETHOPRIM (Preferred Pharmacetucials), POLYMYXIN B SULFATE AND TRIMETHOPRIM (Proficient Rx LP), POLYMYXIN B SULFATE AND TRIMETHOPRIM (REMEDYREPACK), POLYMYXIN B SULFATE AND TRIMETHOPRIM (Sandoz), POLYMYXIN B SULFATE AND TRIMETHOPRIM (Bausch & Lomb Incorporated), POLYMYXIN B SULFATE AND TRIMETHOPRIM SULFATE (DIRECT RX), POLYMYXIN B SULFATE AND TRIMETHOPRIM (Proficient Rx LP), POLYMYXIN B SULFATE AND TRIMETHOPRIM SULFATE (Lake Erie Medical DBA Quality Care Products LLC), POLYMYXIN B SULFATE AND TRIMETHOPRIM SULFATE (Pacific Pharma), TRIMETHOPRIM SULFATE AND POLYMYXIN B SULFATE (Preferred Pharmaceuticals), TRIMETHOPRIM SULFATE AND POLYMYXIN B SULFATE (Proficient Rx LP)

Comment:
Product: D11086<US>

Cross-references:
PubChem: 375581033
